Pathway figure: Glucose metabolism in triple-negative breast cancer cells
Paper: Metabolic Reprogramming in Triple-Negative Breast Cancer. Xiangyu Sun, et al. Front Oncol. 2020;10:428. PMC7136496, F1

Caption: Glucose metabolism in triple-negative breast cancer cells. The glycolytic pathway is significantly upregulated in triple-negative breast tumors. The genes coding the key glycolytic enzymes are overexpressed in triple-negative breast tumors. TCA, tricarboxylic acid cycle; G6P, glucose-6-phosphate; F6P, fructose-6-phosphate; F1,6P, fructose-1,6-bisphosphate; PEP, phosphoenolpyruvate; OAA, oxaloacetate; α-KG, α-ketoglutarate; GLUT, glucose transporter; HK, hexokinase; PFK, phosphofructokinase; PKM2, pyruvate kinase isozyme type 2; LDHA, lactate dehydrogenase A; MCT1, monocarboxylate transporter 1; PDK1, pyruvate dehydrogenase kinase 1; PDH, pyruvate dehydrogenase.
